Pathway figure: Contribution of Metabolic Reprogramming to Macrophage Plasticity and Function
Paper: Contribution of Metabolic Reprogramming to Macrophage Plasticity and Function. Karim C. El Kasmi, et al. Semin Immunol. ;27(4):267-275. PMC4677817, F2
Candidate Homo sapiens genes, from OCR of the figure and alias matching: TRO, ASL, ARG1

Caption: Metabolic reprogramming of the inflammatory (LPS/IFNγ activated) macrophage involves increased expression of HIF1 and PKM2 protein, which increases glycolysis. Concomitant suppression of CARKL increases the pentose phosphate pathway (PPP), providing antioxidants reducing equivalents (NADPH). ATP generated by glycolysis is used to maintain energy demands in the face of concomitantly reduced mitochondrial respiration (reduced oxphos), which occurs secondary to inhibition of SDH (which is complex II, C2).Glycolysis derived ATP is also used to fuel “in reverse” operating ATP synthase in the mitochondria in order to maintain membrane potential and mitochondrial integrity. The inhibition of SDH promotes accumulation of succinate, which inhibits cytosolic prolylhydroxylases (PHDs) which usually mediate HIF1 degradation, thus increasing HIF1 stabilization and thus increased transcription of Il1b and glycolytic enzymes, and Arginase1. Succinate also inhibits complex I in the mitochondria which promotes ROS generation, which in turn enhances PHD inhibition and cytokine generation through stabilization of HIF1. In addition, expression of IDH is suppressed, resulting in citrate accumulation. To maintain anerplerosis of TCA cycle intermediates, inflammatory macrophages upregulate the argininosuccinate and citrulline-arginine cycle (orange), modify the malate aspartate shuttle (green) towards utilization of the argininiosuccinate cycle (red). This maintains fumarate anerplerosis and regenerates arginine for NO synthesis by iNOS. Furthermore, Arginine can be used for glutamate synthesis to replenish the TCA cycle in order to maintain succinate generation. Upregulation of the argininosuccinate and citrulline-arginine cycle also makes cells less sensitive to extracellular arginine limitation. NO also inhibits the respiratory chain further enhancing ROS production and succinate accumulation (not depicted). In the mitochondria, disruption of electron transport chain (inhibition of SDH that is Complex2, and production of NO) promotes reverse electron transport on complex 1 (yellow line), which increase ROS formation. Reduced proton gradient reduced membrane potential (not shown), which is prevented from breaking down completely by ATP synthase operating in reverse.ASS: Argininosuccinate synthase; ASL: Argininosuccinate lyase; a-KG: alpha-ketoglutarate; C1-C4: complexes of the mitochondrial respiratory electron transport chain 1–4. PHDs: prolyl hydroxylases; iNOS: inducible nitric oxide synthase; OXPHOS: oxidative phosphorylation; NO: nitric oxide; Glut1: glucose transporter1; HIF: hypoxia inducible factor; IDH: isocitrate dehydrogenase; SDH: succinate dehydrogenase; CARKL: carbohydrate kinase-like protein
